Crosstalk between key signal pathways during prostatic budding
Pluripotent stem cell differentiation as an emerging model to study human prostate development. Yangyang Yu, et al. Stem Cell Res Ther. 2020;11:285. PMC7364497, F2

Crosstalk between key signal pathways during prostatic budding. AR signaling pathway activates canonical WNT signaling, which in turn activates the master regulator NKX3-1 to that drives prostatic budding from UGE. In addition, WNT signaling can directly promote AR signal or indirectly inhibit AR signal by activating BMP signal which inhibits AR and prostate ductal budding. AR/WNT/BMP work together to ensure an appropriate number of ductal tips for normal prostate development

Candidate Homo sapiens genes, from OCR of the figure and alias matching: NKX3-1, CTNNB1, AR
